MNXR201467: reaction in the MetaNetX namespace

Reaction: NADH + N-acyl-3-oxosphinganine = an N-acylsphinganine + NAD(+)
Not balanced or not checked.
Compounds:
- NADH (MNXM10; chebi:57945), C21H27N7O14P2, charge -2, SMILES NC(=O)C1=CN([C@@H]2O[C@H](COP(=O)([O-])OP(=O)([O-])OC[C@H]3O[C@@H](N4C=NC5=C4N=CN=C5N)[C@H](O)[C@@H]3O)[C@@H](O)[C@H]2O)C=CC1
- N-acyl-3-oxosphinganine (MNXM1561107; chebi:189535), C19H36NO3*, charge 0, SMILES [*]C(=O)N[C@@H](CO)C(=O)CCCCCCCCCCCCCCC
- an N-acylsphinganine (MNXM1364529; chebi:31488), C19H38NO3*, charge 0, SMILES [*]C(=O)N[C@@H](CO)[C@H](O)CCCCCCCCCCCCCCC
- NAD(+) (MNXM8; chebi:57540), C21H26N7O14P2, charge -1, SMILES NC(=O)C1=CC=C[N+]([C@@H]2O[C@H](COP(=O)([O-])OP(=O)([O-])OC[C@H]3O[C@@H](N4C=NC5=C4N=CN=C5N)[C@H](O)[C@@H]3O)[C@@H](O)[C@H]2O)=C1

The same reaction in each source database:
- Rhea 70527: N-acyl-3-oxosphinganine + NADH + H(+) = an N-acylsphinganine + NAD(+)
